MNXR108422: ATP:taurocyamine N-phosphotransferase

Reaction: H(+) + ADP + N-phosphotaurocyamine = taurocyamine + ATP
Mass and charge balanced.
Compounds:
- H(+) (MNXM1; mnx:PROTON), H, charge 1, SMILES [H+]
- ADP (MNXM40333; chebi:456216), C10H12N5O10P2, charge -3, SMILES NC1=NC=NC2=C1N=CN2[C@@H]1O[C@H](COP(=O)([O-])OP(=O)([O-])[O-])[C@@H](O)[C@H]1O
- N-phosphotaurocyamine (MNXM5241; chebi:57838), C3H8N3O6PS, charge -2, SMILES [NH2+]=C(NCCS(=O)(=O)[O-])NP(=O)([O-])[O-]
- taurocyamine (MNXM3363; chebi:58064), C3H9N3O3S, charge 0, SMILES NC(=[NH2+])NCCS(=O)(=O)[O-]
- ATP (MNXM3; chebi:30616), C10H12N5O13P3, charge -4, SMILES NC1=NC=NC2=C1N=CN2[C@@H]1O[C@H](COP(=O)([O-])OP(=O)([O-])OP(=O)([O-])[O-])[C@@H](O)[C@H]1O
EC numbers: 2.7.3.4 (taurocyamine kinase)

The same reaction in each source database:
- KEGG R03785 (ATP:taurocyamine N-phosphotransferase): ATP + Taurocyamine <=> ADP + N-Phosphotaurocyamine
- MetaCyc TAUROCYAMINE-KINASE-RXN: taurocyamine + ATP <=> 2 H+ + Nomega-phosphotaurocyamine + ADP
- Rhea 22516: taurocyamine + ATP = N-phosphotaurocyamine + ADP + H(+)
- ModelSEED rxn02685 (ATP:taurocyamine N-phosphotransferase; ATP:taurocyamine phosphotransferase; R03785; taurocyamine kinase; taurocyamine phosphotransferase): ATP + Taurocyamine = ADP + H+ + N-Phosphotaurocyamine
